Organism: Homo sapiens

Regulation collected from pathway and interaction resources:
HIF1A (Hypoxia-inducible factor 1-alpha) regulates transcription of [this gene product] [JASPAR, PAZAR, DoRothEA confidence C; PMID 19828020]
Binding partners, no direction known: FHL2 [HINT, HuRI, IntAct; PMID 33961781, 25416956, 32296183]; FHL5 [HINT, HuRI, IntAct; PMID 33961781, 32296183]

Intercellular roles and location: intracellular

Target: ZNF131
Identifier: P52739
Protein name: Zinc finger and BTB domain-containing protein 35